Organism: Homo sapiens
Source: LRdb, cell type

Members (5):
1. CCR1, CCR4, CCR5, CCR6, CXCR4

Category: immature DC